ARMS2 (Homo sapiens): relations recorded in Comparative Toxicogenomics Database

ARMS2 is affected by (+)-catechin [PMID 24763279]; aristolochic acid A [PMID 33212167]; benzo[a]pyrene [PMID 27901495]; rotenone [PMID 29955902].